Organism: Mycobacterium bovis (strain BCG / Tokyo 172 / ATCC 35737 / TMC 1019)

Sub-pathway: O-acetyl-L-homoserine from L-homoserine
Step 1 of 1: Homoserine O-acetyltransferase, gene metXA (JTY_3411), UniProt C1AHF8, EC 2.3.1.31
  L-homoserine + acetyl-CoA = O-acetyl-L-homoserine + CoA [RHEA:13701]
  Location: Cytoplasm
  Function: Transfers an acetyl group from acetyl-CoA to L-homoserine, forming acetyl-L-homoserine.
  Evidence for the pathway: by sequence model

Pathway: L-methionine biosynthesis via de novo pathway (amino-acid biosynthesis) in Mycobacterium bovis (strain BCG / Tokyo 172 / ATCC 35737 / TMC 1019).
